Relations of Homo sapiens NRL in Comparative Toxicogenomics Database, through Pathway Commons
Gene-to-gene relations here were derived automatically, often by joining two papers through a shared chemical. They need not mean that one gene acts on the other.

NRL is affected by 9-cis-retinoic acid [PMID 16854989]; CGP 52608 [PMID 28238834]; N(alpha)-methyl-L-tryptophan [PMID 22595364, 31054353]; N-Nitrosopyrrolidine [PMID 32234424]; all-trans-retinoic acid [PMID 16854989]; arotinoid acid [PMID 16854989]; benzo[a]pyrene [PMID 22316170, 27901495, 32234424]; bisphenol A [PMID 31601247]; cisplatin [PMID 27392435]; gefitinib [PMID 16685379]; rifampicin [PMID 24552687]; sodium arsenite [PMID 28589171]; sunitinib [PMID 31533062]; urethane [PMID 28818685].
NRL is in a complex with RORA.